3-(6'-Methylthio)hexylmalate (cpd17417) in ModelSEED biochemistry

formula C11H18O5S, charge -2; SMILES CSCCCCCCC(C(=O)[O-])C(O)C(=O)[O-]; InChIKey LQQZHLHCFSCJCU-UHFFFAOYSA-L

Synonyms: 3-(6'-Methylthio)hexylmalic acid; 3-(6'-methylthio)hexylmalic acid; 3-[(6'-methylsulfanyl)hexyl]malate; 3-[(6'-methylthio)hexyl]malate; 3-[(6'-methylthio)hexyl]malic acid

KEGG C17227; MetaCyc CPDQT-39

Formed in:
- 2-(6'-Methylthio)hexylmalate <=> 3-(6'-Methylthio)hexylmalate (rxn13995, EC 5.4.4.-)
- H2O + 2-[(2'-methylsulfanyl)hexyl]maleate <=> 3-(6'-Methylthio)hexylmalate (rxn42463)
Consumed in:
- 3-(6'-Methylthio)hexylmalate => CO2 + H+ + 9-Methylthio-2-nonanoic acid (rxn14244, EC 1.1.1.-)
- NAD + 3-(6'-Methylthio)hexylmalate <=> NADH + CO2 + 9-Methylthio-2-nonanoic acid (rxn44279)
- NAD + 3-(6'-Methylthio)hexylmalate <=> NADH + H+ + 3-carboxy-9-(methylsulfanyl)-2-oxononanoate (rxn44471)